Delta(6)-protoilludene synthase (gene PRO1, UniProt P0DL13, HMDBP12727); also called Melleolides biosynthesis cluster protein PRO1

Organism: Armillaria gallica
EC: 4.2.3.135
Specific function: Delta(6)-protoilludene synthase, part of the gene cluster that mediates the biosynthesis of melleolides, a range of antifungal and phytotoxic polyketide derivatives composed of an orsellinic acid (OA) moiety esterified to various sesquiterpene alcohols (PubMed:21148562). The first step in melleolides biosynthesis is performed by the delta(6)-protoilludene synthase PRO1 which catalyzes the cyclization of farnesyl diphosphate to protoilludene (PubMed:21148562). The orsellinic acid synthase armB produces OA by condensing acetyl-CoA with 3 malonyl-CoA units in a three-round chain elongation reaction folowed by a C2-C7 ring closure (By similarity). ArmB further catalyzes the trans-esterification of OA to the various sesquiterpene alcohols resulting from the hydroxylation of protoilludene (By similarity). The melleolides cluster also includes 5 cytochrome P450 monooxygenases, 4 NAD(+)-dependent oxidoreductases, one flavin-dependent oxidoreductase, and one O-methyltransferase (By similarity). The cytochrome P450 monooxygenases may be involved in protoilludene hydroxylation to elaborate melleolides with multiple alcohol groups, such as melleolide D, which carries alcohol functionalities at C-4, C-5, C-10, and C-13 (By similarity). The role of the NAD(+)-dependent enzymes remains unknown (By similarity). Numerous melleolides, including arnamial, show 5'-O-methylation of the aromatic moiety which may be catalyzed by the methyltransferase encoded in the cluster (By similarity). The flavin-dependent oxidoreductase might represent the dehydrogenase yielding the aldehyde in position 1 of arnamial and other melleolides (By similarity). Finally, several halogenases, localized outside of the cluster, are able to catalyze the transfer of a single chlorine atom to the melleolide backbone, resulting in a 6'-chloromelleolide product (By similarity).

Associated metabolites
Chlorine atom

Gene Ontology
Biological process: pathogenesis; terpenoid biosynthetic process
Molecular function: magnesium ion binding; terpene synthase activity

References
PMID 29085064, PMID 21376582, PMID 23864890, PMID 26952552, PMID 27592257, PMID 29614282, PMID 31488037, PMID 21148562, PMID 25746621, PMID 30963893, PMID 31746694